Pathway figure: Henipaviruses: an expanding global public health concern?
Paper: Henipaviruses: an expanding global public health concern?. Jorge Quarleri, et al. GeroScience. 2022 Oct 11 ;44(5):2447-2459. PMC9550596, F5
Text mining of the figure suggests these Homo sapiens genes: TLR3, TLR8, TLR7, IRF3, IRF7, MAVS, TRIM25, STAT2, STAT1, IFNAR1

Caption: Strategies of the Nipah virus (NiV) to modulate and evade the type I interferon (IFN-I) synthesis and signaling. (a) Once the NiV infection occurs, viral RNA is released, which activates PRRs (TLR and RLR) pathways in the cell, leading to the activation of IFN-I and IFN-stimulated genes (ISGs). Different NiV proteins are able to interfere these pathways using several strategies. NiV-V disrupts MDA5 stimulation and subsequent RIG-I activation. NiV-C protein frustrates the activation of IRF3 and IRF7/8 by affecting the IKK dimerization. NiV-W protein prevents nuclear transport of phosphorylated IRF3/7 dimers. In addition, NiV-V protein inhibits RIG-I activation and its signaling pathway. NiV-M gene expression highlighted the effect of NiV-M could also degrade TRIM6 and IKK-dependent signaling. (b) NiV-induced production of IFN-I leads to the stimulation of IFN-I receptor (IFNAR) and subsequent anti-viral signaling, which could be interrupted by several NiV proteins. NiV-N could impede nuclear import of STAT1/2 dimer, while NiV-M triggers degradation of TRIM6 and disrupts subsequent IKK, TBK1, and STAT1/2 phosphorylation. NiV-P and V could interfere with STAT1 and STAT2 phosphorylation while NiV-W prevents their nuclear exportation
